a [protein]-oxyoxazolidine intermediate (cpd45420) in ModelSEED biochemistry

formula C5H8N2O3R3, charge 1; SMILES *[NH2+]C(*)C1(O)NC(C(*)=O)CO1

MetaCyc Oxyoxazolidine-Intermediate

Formed in:
- a [protein]-X-Ser <=> a [protein]-oxyoxazolidine intermediate (rxn60113)
Consumed in:
- H+ + a [protein]-oxyoxazolidine intermediate <=> a [protein]-ester intermediate (rxn59961)